beta-carotene (Homo sapiens): relations recorded in HumanCyc
The pairs below are inferred automatically from reactions and complexes. Any citations are for those, not for the pair itself.

beta-carotene is used to produce 10'-apo-beta-carotenal [PMID 21106934, 24106281]; beta-ionone [PMID 21106934, 24106281].